# Formyl-L-methionyl peptide
KEGG compound C11439

Properties:
* Formula: C12H17N4O6SR3

Reactions:
* Formyl-L-methionyl peptide + H2O <=> Methionyl peptide + Formate (R05635, EC 3.5.1.88)

Comment:
* Generic compound in reaction hierarchy

Cross-references:
* PubChem: 13611
